# ubiG, bifunctional 3-demethylubiquinone-9 3-methyltransferase/ 2-octaprenyl-6-hydroxy phenol methylase (Escherichia coli K-12)

Lipid-related gene in the LIPID MAPS Proteome Database (LMP007577). Gene ID 946607. UniProt P17993.

Synonyms: ECK2224; JW2226; pufX; yfaB
Summary: The ubiG gene product is an O-methyltransferase that catalyzes both O-methylation reactions in the biosynthesis of ubiquinone. [More information is available at EcoCyc: EG11143].
Catalytic Activity: S-adenosyl-L-methionine + 3-(all-trans- polyprenyl)benzene-1,2-diol = S-adenosyl-L-homocysteine + 2- methoxy-6-(all-trans-polyprenyl)phenol. {ECO:0000255 HAMAP- Rule:MF_00472, ECO:0000269 PubMed:10419476}.
Catalytic Activity: S-adenosyl-L-methionine + 3- demethylubiquinone-n = S-adenosyl-L-homocysteine + ubiquinone-n. {ECO:0000255 HAMAP-Rule:MF_00472, ECO:0000269 PubMed:10419476}.
Function: Non-specific O-methyltransferase that catalyzes the 2 O- methylation steps in the ubiquinone biosynthetic pathway. {ECO:0000255 HAMAP-Rule:MF_00472, ECO:0000269 PubMed:10419476}.
Pathway: Cofactor biosynthesis; ubiquinone biosynthesis. {ECO:0000255 HAMAP-Rule:MF_00472}.
Similarity: Belongs to the methyltransferase superfamily. UbiG/COQ3 family. {ECO:0000255 HAMAP-Rule:MF_00472}.
Subunit: Homodimer. {ECO:0000305}.
KEGG pathways: Biosynthesis of secondary metabolites; Metabolic pathways; Ubiquinone and other terpenoid-quinone biosynthesis; Ubiquinone biosynthesis, prokaryotes, chorismate => ubiquinone
BioCyc pathways: superpathway of chorismate metabolism; superpathway of ubiquinol-8 biosynthesis (prokaryotic); ubiquinol-8 biosynthesis (prokaryotic)
GO function: 2-octaprenyl-3-methyl-5-hydroxy-6-methoxy-1,4-benzoquinone methyltransferase activity (IDA); 2-polyprenyl-6-methoxy-1,4-benzoquinone methyltransferase activity (IEA); 3-demethylubiquinone-9 3-O-methyltransferase activity (IEA)
GO process: ubiquinone biosynthetic process (IMP)
Domains: S-adenosyl-L-methionine-dependent methyltransferase; Ubiquinone biosynthesis O-methyltransferase